3-deoxy-D-manno-octulosonate biosynthesis in Rickettsia peacockii (strain Rustic)

Class: Carbohydrate biosynthesis

Sub-pathway: 3-deoxy-D-manno-octulosonate from D-ribulose 5-phosphate
Step 2 of 3: 2-dehydro-3-deoxyphosphooctonate aldolase, gene kdsA (RPR_02535), UniProt C4K181, EC 2.5.1.55
  D-arabinose 5-phosphate + phosphoenolpyruvate + H2O = 3-deoxy-alpha-D-manno-2-octulosonate-8-phosphate + phosphate [RHEA:14053]
  Location: Cytoplasm
  Evidence for the pathway: by sequence model
